Clotrimazole
Neocaridina davidi, Comparative Toxicogenomics Database, MeSH D003022

Clotrimazole binds to protein:
- ECR (PMID 31549662)
